Dual effects of IDO activity in the host
Contribution of IDO to human respiratory syncytial virus infection. Felipe M. Benavente, et al. J Leukoc Biol. 2019 Oct;106(4):933-942. PMC7166882, Figure 1

Dual effects of IDO activity in the host. In response to the presence of a pathogen, activated T cells secrete IFN‐γ, which stimulates the expression of IDO in DCs and Mϕs through the JAK/STAT pathway. IDO activity reduces the amount of Trp available to the cell, with a subsequent increase in Kyn. The reduction of Trp protects the host from both, the pathogen and uncontrolled immune responses. However, the decrease in Trp and increase in Kyn prevents the activation and effector functions of T cells, which could benefit the pathogen
